arsenate detoxification IV (mycothiol)

Source: MetaCyc pathway diagram

Identifier: PWY-6421

Processes:
1. 2 mycothiol + NAD(P)+ => H+ + mycothione + NAD(P)H
   catalysed by: Mtr
2. mycothione + a [mycoredoxin]-L-cysteine => a [mycoredoxin] mycothiolyl-S-S-L-cysteine disulfide + mycothiol
3. arsenate + mycothiol => H2O + mycothiol-arsenate conjugate
   catalysed by: cg1705; Cgl0262
4. mycothiol-arsenate conjugate + H+ + a [mycoredoxin]-L-cysteine => a [mycoredoxin] mycothiolyl-S-S-L-cysteine disulfide + arsenite
   catalysed by: Mrx1
